A KEGG ortholog group

[Functional classification]
* KEGG Orthology (KO) > Brite Hierarchies > Protein families: genetic information processing > Transcription factors
* Transcription factors > Eukaryotic type > Helix-turn-helix > Tryptophan clusters Ets-type

The ortholog described above: transcription factor Spi-C
KEGG ortholog K09440
Symbol: SPIC

[Genes in model organisms]
* Homo sapiens (human): SPIC
* Mus musculus (house mouse): Spic
* Rattus norvegicus (rat): Spic
* Danio rerio (zebrafish): 101885606, spic

[References]
* Kohyama M et al. Role for Spi-C in the development of red pulp macrophages and splenic iron homeostasis. Nature 457:318-21 (2009) doi:10.1038/nature07472
